Pathway figure: Artificial metabolic pathway for the direct production of 1,3-butadiene from glucose using the UbiX–UbiD system
Paper: Direct 1,3-butadiene biosynthesis in Escherichia coli via a tailored ferulic acid decarboxylase mutant. Yutaro Mori, et al. Nat Commun. 2021;12:2195. PMC8044207, F1

Caption: prFMN is biosynthesized via UbiX from both FMN and DMAP and then binds to apo-FDC. FDC requires exposure to oxygen for enzymatic activity, whereas overexposure to oxygen causes loss of activity. PEP phosphoenolpyruvate, PTS PEP-dependent phosphotransferase system, ATP adenosine triphosphate, ADP adenosine diphosphate, G6P glucose-6-phosphate, E4P erythrose-4-phosphate, DAHP 3-deoxy-d-heptulosonate-7-phosphate, 3DHS 3-dehydroshikimate, PCA protocatechuic acid, CAT catechol, ccMA cis,cis-muconate, PA (Z)-pentadienoate, Phe l-phenylalanine, Tyr l-tyrosine, FDC ferulic acid decarboxylase, FMN flavin mononucleotide, DMAP dimethylallyl phosphate, prFMN prenylated FMN.
